INM1, inositol monophosphate 1-phosphatase INM1 (Saccharomyces cerevisiae S288c)
============================================================

Lipid-related gene in the LIPID MAPS Proteome Database (LMP007213). Gene ID 856442. UniProt P38710.

Synonyms: -
EC Number: 3.1.3.25
Biophysicochemical Properties: Kinetic parameters: KM=0.08 mM for inositol 1-phosphate {ECO:0000269 PubMed:10096091}; Vmax=20 umol/min/mg enzyme for inositol 1-phosphate {ECO:0000269 PubMed:10096091};
Biophysicochemical Properties: Kinetic parameters: KM=0.08 mM for inositol 1-phosphate ; Vmax=20 umol/min/mg enzyme for inositol 1-phosphate ;
Catalytic Activity: Myo-inositol phosphate + H(2)O = myo-inositol + phosphate.
Cofactor: Name=Mg(2+); Xref=ChEBI:CHEBI:18420;
Enzyme Regulation: Inhibited by Li(+) and Na(+)
Enzyme Regulation: Inhibited by Li(+) and Na(+). {ECO:0000269 PubMed:10096091}.
Function: Responsible for the provision of inositol required for synthesis of phosphatidylinositol and polyphosphoinositides
Function: Responsible for the provision of inositol required for synthesis of phosphatidylinositol and polyphosphoinositides. {ECO:0000250}.
Pathway: Polyol metabolism; myo-inositol biosynthesis; myo- inositol from D-glucose 6-phosphate: step 2/2.
Similarity: Belongs to the inositol monophosphatase family
Similarity: Belongs to the inositol monophosphatase family. {ECO:0000305}.
Subcellular Location: Cytoplasm {ECO:0000269 PubMed:14562095}. Nucleus {ECO:0000269 PubMed:14562095}.
Subcellular Location: Cytoplasm . Nucleus .
KEGG pathways: Biosynthesis of secondary metabolites; Inositol phosphate metabolism; Metabolic pathways; Phosphatidylinositol signaling system
BioCyc pathways: myo-inositol biosynthesis
Reactome pathways: Inositol phosphate metabolism; Metabolism; Synthesis of IP2, IP, and Ins in the cytosol
GO function: inositol monophosphate 1-phosphatase activity (IDA); inositol monophosphate 3-phosphatase activity (IEA); inositol monophosphate 4-phosphatase activity (IEA); metal ion binding (IEA)
GO process: inositol biosynthetic process (IEA); inositol phosphate dephosphorylation (IDA); phosphatidylinositol phosphorylation (IEA)
GO component: cytoplasm (IEA); nucleus (IEA)
Domains: Inositol monophosphatase, conserved site; Inositol monophosphatase, metal-binding site; Inositol_monophosphatase